EC 3.4.17.B5: Pyrococcus furiosus carboxypeptidase (BRENDA)
Reaction: broad specificity for neutral, aromatic, polar, and basic C-terminal residues. No activity with N-carboxybenzoyl-Ala-Pro, N-carboxybenzoyl-Ala-Asp, N-carboxybenzoyl-Ala-Gly, N-carboxybenzoyl-Ala-Glu.
Class: Hydrolases > Acting on peptide bonds (peptidases) > Metallocarboxypeptidases
Synonyms: PfuCP

Protein:
- PF0456 (Q8U3L0); Pyrococcus furiosus [Cheng 1999]

Natural substrates and products:
- the enzyme is involved in digestion and protein turnover; Pyrococcus furiosus [Cheng 1999]

Substrates and products:
- no activity with N-carboxybenzoyl-Ala-Gly, N-carboxybenzoyl-Ala-Pro, N-carboxybenzoyl-Ala-Asp, N-carboxybenzoyl-Ala-Glu; Pyrococcus furiosus [Cheng 1999]
- Ac-Asp-Arg-Val-Tyr-Ile-His-Pro-Phe + H2O -> Ac-Asp-Arg-Val-Tyr-Ile-His-Pro + L-phenylalanine; Pyrococcus furiosus [Cheng 1999]
- Ac-Asp-Arg-Val-Tyr-Ile-His-Pro-Phe-His + H2O -> Ac-Asp-Arg-Val-Tyr-Ile-His-Pro-Phe + L-histidine; Pyrococcus furiosus [Cheng 1999]
- Ac-Asp-Arg-Val-Tyr-Ile-His-Pro-Phe-His-Leu + H2O -> Ac-Asp-Arg-Val-Tyr-Ile-His-Pro-Phe-His + L-leucine; Pyrococcus furiosus [Cheng 1999]
- Ac-Asp-Arg-Val-Tyr-Ile-His-Pro-Phe-His-Leu-Leu + H2O -> Ac-Asp-Arg-Val-Tyr-Ile-His-Pro-Phe-His-Leu + L-leucine; Pyrococcus furiosus [Cheng 1999]
- Ac-Asp-Arg-Val-Tyr-Ile-His-Pro-Phe-His-Leu-Leu-Val + H2O -> Ac-Asp-Arg-Val-Tyr-Ile-His-Pro-Phe-His-Leu-Leu + L-valine; Pyrococcus furiosus [Cheng 1999]
- Ac-Asp-Arg-Val-Tyr-Ile-His-Pro-Phe-His-Leu-Leu-Val-Tyr + H2O -> Ac-Asp-Arg-Val-Tyr-Ile-His-Pro-Phe-His-Leu-Leu-Val + L-tyrosine; Pyrococcus furiosus [Cheng 1999]
- Ac-Asp-Arg-Val-Tyr-Ile-His-Pro-Phe-His-Leu-Leu-Val-Tyr-Ser + H2O -> Ac-Asp-Arg-Val-Tyr-Ile-His-Pro-Phe-His-Leu-Leu-Val-Tyr + L-serine (stepwise hydrolysis of up to seven residues from the C-terminus); Pyrococcus furiosus [Cheng 1999]
- N-carboxybenzoyl-Ala-Ala + H2O -> N-carboxybenzoyl-Ala + L-alanine; Pyrococcus furiosus [Cheng 1999]
- N-carboxybenzoyl-Ala-Arg + H2O -> N-carboxybenzoyl-Ala + L-arginine; Pyrococcus furiosus [Cheng 1999]
- N-carboxybenzoyl-Ala-Ile + H2O -> N-carboxybenzoyl-Ala + L-isoleucine; Pyrococcus furiosus [Cheng 1999]
- N-carboxybenzoyl-Ala-Leu + H2O -> N-carboxybenzoyl-Ala + L-leucine; Pyrococcus furiosus [Cheng 1999]
- N-carboxybenzoyl-Ala-Lys + H2O -> N-carboxybenzoyl-Ala + L-lysine; Pyrococcus furiosus [Cheng 1999]
- N-carboxybenzoyl-Ala-Met + H2O -> N-carboxybenzoyl-Ala + L-methionine; Pyrococcus furiosus [Cheng 1999]
- N-carboxybenzoyl-Ala-Phe + H2O -> N-carboxybenzoyl-Ala + L-phenylalanine; Pyrococcus furiosus [Cheng 1999]
- N-carboxybenzoyl-Ala-Trp + H2O -> N-carboxybenzoyl-Ala + L-tryptophan; Pyrococcus furiosus [Cheng 1999]
- N-carboxybenzoyl-Ala-Tyr + H2O -> N-carboxybenzoyl-Ala + L-tyrosine; Pyrococcus furiosus [Cheng 1999]
- N-carboxybenzoyl-Ala-Val + H2O -> N-carboxybenzoyl-Ala + L-valine; Pyrococcus furiosus [Cheng 1999]

Metals and ions:
- Co2+ (purified in its inactive state by the addition of EDTA and dithiothreitol to purification buffers, and the activity is restored by the addition of Co2+. No activation by Zn2+); Pyrococcus furiosus [Cheng 1999]

Inhibitors (-):
- the serine protease inhibitor phenylmethylsulfonyl fluoride has no effect on the activity; Pyrococcus furiosus [Cheng 1999]
- DTT (2 mM, complete inhibition); Pyrococcus furiosus [Cheng 1999]
- EDTA (1 mM, complete inhibition. Inhibition is fully reversible upon 50fold dilution and re-activation by Co2+); Pyrococcus furiosus [Cheng 1999]

KM:
- 0.9 mM for N-carboxybenzoyl-Ala-Arg (80°C, pH 6.5, 0.4 mM CoCl2); Pyrococcus furiosus [Cheng 1999]

kcat:
- 600 s-1 for N-carboxybenzoyl-Ala-Arg (80°C, pH 6.5, 0.4 mM CoCl2); Pyrococcus furiosus [Cheng 1999]

kcat/KM:
- 667 mM-1 s-1 for N-carboxybenzoyl-Ala-Arg (80°C, pH 6.5, 0.4 mM CoCl2); Pyrococcus furiosus [Cheng 1999]

Specific activity:
- 1391 µmol/min/mg (substrate: N-carboxybenzoyl-Ala-Arg, 80°C, pH 6.5, 0.4 mM CoCl2); Pyrococcus furiosus [Cheng 1999]

Subunits:
- homodimer (2 * 58000, SDS-PAGE); Pyrococcus furiosus [Cheng 1999]
- homodimer (2 * 59000, matrix-assisted laser desorption ionization time-of flight mass spectrometry); Pyrococcus furiosus [Cheng 1999]

Molecular weight:
- 128000 Da (gel filtration); Pyrococcus furiosus [Cheng 1999]
- 58000 Da (2 * 58000, SDS-PAGE); Pyrococcus furiosus [Cheng 1999]
- 59000 Da (2 * 59000, matrix-assisted laser desorption ionization time-of flight mass spectrometry); Pyrococcus furiosus [Cheng 1999]

pH optimum:
- 6.2-6.6; Pyrococcus furiosus [Cheng 1999]

pH range:
- 5.3-7.3 (pH 5.3: about 50% of maximal activity, pH 7.3: about 50% of maximal activity); Pyrococcus furiosus [Cheng 1999]

Temperature optimum:
- 90 °C; Pyrococcus furiosus [Cheng 1999]

Thermal stability:
- 80 °C (the overall structure of the holoenzyme is extremely thermostable. The activities of both the apo and holo enzyme exhibit a similar second-order decay over time, with 50% activity remaining after 40 min at 80°C); Pyrococcus furiosus [Cheng 1999]

Purification:
- purified in its inactive state by the addition of EDTA and dithiothreitol to purification buffers, and the activity is restored by the addition of Co2+; Pyrococcus furiosus [Cheng 1999]

Names used:
- PfuCP; Pyrococcus furiosus [Cheng 1999]

References:
[Cheng 1999] Cheng, T.C.; Ramakrishnan, V.; Chan, S.I. Purification and characterization of a cobalt-activated carboxypeptidase from the hyperthermophilic archaeon Pyrococcus furiosus (1999), Protein Sci., 8, 2474-2486.